Carbon Tetrachloride (part 1 of 15)
Mus musculus, Comparative Toxicogenomics Database, MeSH D002251

Carbon Tetrachloride results in increased expression of mRNA:
- Aaas, AB124611, Abca5, Abcb1b, Abcc12, Acadm, Acbd3, Acnat2, Acot10, Acot2, Acot8, Acot9, Actb, Actl6a, Actr2, Actr3, Acyp2, Ada, Adat2, Adnp2, Adprh, Adprm, Adss2, Aebp2, Afg2a, Agpat5, Ahsa1, Ak6, Akap12, Akirin2, Aldh18a1, Aldoa, Alg11, Alg2, Alg8, Alg9, Alyref, Anapc16, Anapc4, Ank, Ankrd50, Anp32e, Antxr2, Anxa1, Anxa4, Anxa7, Ap1s1, Ap2s1, Apbb3, Apon, Arcn1, Arf1, Arfgef1, Arfip1, Arhgdia, Arhgef26, Arhgef39, Arhgef5, Arid5a, Arid5b, Arl4a, Arl5b, Armc2, Arpc2, Arrdc2, Ascc2, Atad5, Atf1, Atf2, Atg12, Atg13, Atosb, Atox1, Atp11a, Atp13a4, Atp2a2, Atp2b1, Atp2b2, Atp6ap1, Atp6v0e, Atp6v1b2, Atp6v1h, B4galt7, Bach1, Bahd1, Baz1a, Bbs5, Bbx, Bcas2, Bcl10, Bcl3, Bclaf3, Bend3, Bet1l, Bex3, Bhlha15, Bin1, Blcap, Blm, Bloc1s4, Bmal1, Bola2, Bora, Brd2, Brix1, Brk1, Btg1, Bud31, C1galt1, C9orf72, Cab39, Cactin, Cad, Cald1, Calm1, Calm3, Calr, Caml, Canx, Cap1, Capzb, Card19, Casp8ap2, Cbll1, Ccdc117, Ccdc134, Ccdc186, Ccdc22, Ccdc47, Ccdc71l, Ccl5, Ccm2, Ccn1, Ccng1, Ccnl1, Cct3, Cct6a, Cct7, Cct8, Cd151, Cd274, Cd83, Cd93, Cda, Cdc16, Cdc25a, Cdc42se1, Cdc45, Cdc73, Cdcp1 (PMID 31919559)
- Cdh17, Cdipt, Cdk11b, Cdk4, Cdkn2aip, Xtbd1, Cdkn2d, Cdyl, Cebpb, Cenpc1, Cenph, Cenpi, Cenpk, Cenpl, Cenpn, Cenpp, Cenps, Cep164, Cep192, Cep55, Cers6, Cfap298, Cfdp1, Chaserr, Chd1, Chek1, Chek2, Chil3, Chmp4b, Chpf2, Chsy3, Ciao2a, Ciao2b, Cibar1, Cic, Cish, Ckap5, Clca3a1, Clcn3, Cldnd1, Clec4a2, Clic1, Clic4, Clint1, Clk1, Cln5, Clta, Cltb, Cmpk1, Cmtm7, Cmtr2, Cndp2, Cnih1, Cnih4, Cnn2, Cnot6, Coa3, Cobl, Cobll1, Colec12, Commd10, Commd6, Copb1, Copb2, Cope, Coprs, Cops8, Coq7, Cp, Cr1l, Creb3l2, Crls1, Cry1, Crybg1, Crym, Csde1, Csf2rb2, Csnk1g3, Csrnp1, Cstf3, Ctbp1, Ctdp1, Ctsc, Ctsl, Ctsz, Cttn, Ctu1, Ctu2, Cyp26a1, Cyp4a10, Cyth2, Dab2, Dad1, Dancr, Dbf4, Dcaf13, Dcun1d5, Ddb1, Ddias, Ddit4, Ddost, Ddr1, Ddx1, Ddx10, Ddx3x, Dennd2b, Denr, Desi2, Dgkd, Dgkh, Dgkz, Dhps, Dhx30, Dhx9, Dipk2a, Dmtf1, Dnaaf5, Dnaja1, Dnaja2, Dnajb2, Dnajb4, Dnajc3, Dnmt3b, Dnttip2, Dph3, Dpm2, Dr1, Dscc1, Dse, Dsn1, Dst, Dstn, Dusp16, Dusp3, Dut, Dync1h1, Dync1li1, Dyrk3, E2f3, E2f8, Eaf1, Ear2, Ecscr, Eea1, Eeig2, Efna1, Eftud2, Ehd1, Eif1ax, Eif2ak3 (PMID 31919559)
- Eif2b2, Eif2b3, Eif2b5, Eif3a, Eif3b, Eif3c, Eif3f, Eif3i, Eif3l, Eif4a3, Eif4e, Eif4e2, Eif4g3, Eif5a, Ell2, Elof1, Elp5, Emilin2, Epha2, Eprs1, Ereg, Eri1, Eri2, Ero1b, Erp29, Errfi1, Espl1, Evl, Exo5, Exosc1, Exosc3, Exosc6, Exosc8, Exosc9, F11r, Faap20, Faf1, Fam107a, Fam107b, Fam117b, Fam133b, Fam135a, Fam13b, Fam50a, Fam72a, Fam98b, Fancb, Fat1, Fbxl12, Fbxl14, Fbxo30, Fbxw11, Fen1, Fgfr1op2, Fhad1, Fhip2b, Fip1l1, Fkbp5, Flna, Flot2, Flvcr1, Fmnl2, Fndc3a, Fndc4, Fnta, Fosl1, Fosl2, Foxa1, Foxred2, Fpr2, Frat2, Frg1, Frmd6, Fundc1, Fus, G2e3, Gabarap, Gabpa, Gale, Galk1, Galnt2, Gapdh, Gas5, Gata6, Gbe1, Gcc2, Gdap2, Gdf15, Get1, Gga2, Ggct, Gins1, Gja4, Gla, Glipr1, Gml2, Gmppb, Gmps, Gnai3, Golga4, Golga5, Golim4, Golph3, Gorab, Gorasp2, Gosr2, Grhl1, Gstm1, Gstp3, Gtf2a2, Gtf2e2, Gtf3c6, Gtpbp10, Gtpbp2, Gt(ROSA)26Sor, Gtse1, Guk1, H2ax, H2-DMb1, H3c15, H3f3b, Hamp, Haspin, Haus3, Haus5, Haus6, Hdgf, Hdlbp, Heatr5a, Hectd2, Hgsnat, Hint1, Hmces, Hmgb2, Hnrnpa0, Hnrnpa1, Hp, Hpcal1, Hprt1, Hspa2, Hspa4, Hspb8, Hspe1, Huwe1, Hycc1, Hyou1, Hypk, Ice1, Ier2, Ifi207 (PMID 31919559)
- Ifitm1, Ifitm2, Ifitm6, Ifrd2, Ift20, Ift57, Ik, Ikbkg, Ikzf5, Il1r1, Il1rn, Il22ra1, Il23a, Il33, Impact, Impdh2-ps, Incenp, Inhba, Inhbb, Ip6k2, Ipo7, Ipo9, Ippk, Irak1, Irf2bp2, Irf6, Irs2, Isg20, Isyna1, Itga1, Itga6, Itgav, Itih3, Itih4, Itpkc, Ivns1abp, Jag1, Jam2, Jmjd1c, Jmjd6, Josd2, Junb, Kars1, Katnbl1, Kctd15, Kctd3, Kdelr3, Kdm1a, Kdm4a, Kdm6a, Kif18a, Kif20b, Kif4, Klf16, Klf2, Klf4, Klhl21, Klhl7, Kntc1, Kpna4, Kras, Krr1, Krtcap2, Kti12, Lamtor3, Large1, Larp4, Larp7, Las1l, Lbr, Lcp1, Tox4, Lepr, Leprotl1, Lgals3bp, Lgals9, Lhfpl6, Lims1, Lin54, Litaf, Lonp1, Lonrf1, Lonrf3, Loricrin, Lratd2, Lrif1, Lrig1, Lrr1, Lrrc28, Lrrc40, Lrrc41, Lrrc47, Lrrfip1, Lrwd1, Lsg1, Lsm2, Lsm3, Lsm8, Luc7l, Lurap1l, Ly6a, Lysmd2, Lzic, Mad2l2, Mafk, Magohb, Map1lc3a, Map2k3, Map2k3os, Map3k5, Map4k4, Map4k5, Mapk6, Mapkapk2, Mapkapk3, Mapkapk5, Marchf3, Mast2, Mastl, Mat2a, Mbd1, Mbd2, Mcfd2, Mcm8, Mdc1, Mdfic, Mdh2, Mdm2, Mdn1, Med10, Med13, Med20, Med31, Med6, Med7, Megf9, Mest, Mettl1, Mettl2, Mettl3, Mettl6, Mettl9, Mex3d, Mfsd11, Mfsd6, Mgat2, Mgat4b, Mgst3, Mir17hg, Mis18a, Mknk2 (PMID 31919559)
- Mkrn2os, Mlec, Mlkl, Mmadhc, Mob3a, Mocs3, Mogs, Morc2a, Morc4, Mospd1, Mphosph10, Mphosph6, Mpzl1, Mrap, Mrpl19, Mrpl33, Mrps30, Mrps6, Ms4a4c, Ms4a6b, Msto1, Mtap, Mtdh, Mterf3, Mthfd1l, Mtm1, Mtpn, Myadm, Myef2, Myh10, Myom1, Naa15, Naa25, Naa50, Nans, Ncapd3, Ncapg, Ncapg2, Ncdn, Nck1, Ndc1, Ndc80, Neat1, Nedd4, Nedd8, Nedd9, Neo1, Net1, Neurl1b, Nfkbia, Nfkbiz, Nfxl1, Nktr, Nmd3, Nmt2, Nnmt, Noc2l, Noc4l, Nomo1, Nop14, Npat, Nploc4, Nptn, Npy, Nr4a1, Nras, Nrip1, Nsmaf, Nsmce1, Nsun2, Nt5c3, Nt5dc3, Ntmt1, Nubp1, Nubp2, Nucks1, Nudcd2, Nudt18, Nudt4, Nufip1, Nup153, Nup37, Nup50, Nup62, Nup85, Nup93, Nxt1, Oasl1, Oasl2, Oip5, Onecut1, Orc6, Orm1, Orm3, Ormdl3, Osbp, Osbpl2, Osgin1, Osgin2, Ostf1, Ostm1, P4hb, Pabir2, Pafah1b3, Pagr1a, Pak2, Palld, Pals2, Pam, Paqr3, Patl1, Pawr, Pbx3, Pcbp1, Pcgf5, Pcgf6, Pclaf, Pcolce, Pdap1, Pdcd2, Pdgfc, Pdhb, Pdia3, Pdia4, Pdia6, Pdilt, Pdzd11, Pea15a, Peak1, Pelo, Pes1, Pfas, Pfdn1, Pfdn2, Pfkfb3, Pfn1, Pfn2, Pgm2, Pgp, Pgs1, Phf10, Phf5a, Phlda1, Phlda2, Phlda3, Pik3cb, Pin1, Pip4p2, Pkig, Pla2g4a (PMID 31919559)
- Plaa, Plaur, Plcxd2, Plin5, Plk3, Plk4, Pnrc1, Pnrc2, Pofut2, Poglut2, Poglut3, Pola1, Pold1, Pold3, Pole, Pole2, Pole4, Polr1f, Polr1h, Polr2d, Polr2f, Polr2g, Pomk, Ppfibp1, Ppfibp2, Ppib, Ppif, Ppil1, Ppil4, Ppip5k2, Ppm1g, Ppp1r14a, Ppp1r15a, Ppp2ca, Ppp4c, Pradc1, Prcp, Prdm2, Prdm4, Preb, Prelid3b, Prim2, Prkab2, Prkx, Prmt3, Prmt5, Prpf31, Prr13, Prrc2c, Psen1, Psip1, Psma1, Psma7, Psmb7, Psmb8, Psmc2, Psmc3ip, Psmc4, Psmc5, Psmc6, Psmd11, Psmd13, Psmd4, Psmd6, Psmd7, Psme3, Psme3ip1, Ptbp1, Ptbp2, Ptges3, Ptk2, Ptp4a1, Ptpn2, Ptpn21, Pum3, Pus1, Pwp1, Pwwp2b, Pxdc1, Pxylp1, Pycr2, Pygo2, Pyroxd1, Qpct, Qtrt1, Qtrt2, Rab11a, Rab18, Rab1a, Rab33b, Rab34, Rabac1, Rabgef1, Rack1, Rad1, Rad21, Rad51ap1, Rae1, Rala, Ranbp2, Rangap1, Rarres1, Rassf6, Rb1cc1, Rbbp7, Rbm10, Rbm12, Rbm14, Rbm18, Rbm19, Rbm42, Rbm43, Rbm45, Rbm48, Rbmx2, Rbpms, Rce1, Rchy1, Rcl1, Rcn2, Reck, Reep4, Rela, Relb, Rell1, Resf1, Rexo2, Rfc1, Rfc2, Rfc3, Rfc5, Rfwd3, Rhbdd1, Rheb, Rhno1, Rhob, Rhoq, Rif1, Rint1, Riok1, Riok2, Riok3, Rlf, Rn18s, Rnaseh2b, Rnf11, Rnf113a2, Rnf121, Rnf144b, Rnf149 (PMID 31919559)
- Rnf185, Rnf19b, Rnf4, Rnf7, Rock2, Rp2, Rpa2, Rpia, Rpl13a, Rpl23, Rpl26, Rpl4, Rpl8, Rps14, Rps15, Rps19bp1, Rps6, Rps9, Rras, Rrm1, Rspo3, Rsrc2, Rtca, Rusc1, Ruvbl2, Rxylt1, S100g, Saa1, Saa2, Samd9l, Sar1a, Saraf, Sbds, Scaf8, Scara5, Sccpdh, Scpep1, Scrib, Scyl1, Sdad1, Sdc4, Sec11a, Sec13, Sec24d, Selenof, Sema3e, Senp2, Septin7, Serinc1, Serpina10, Serpina3m, Serpinb8, Serpine2, Setd6, Setdb2, Sf3a3, Sf3b6, Sfr1, Sgf29, Sgms1, Sgms2, Sgo2a, Sh3bp2, Shb, Shld2, Siah2, Sik1, Sirt1, Siva1, Skil, Skp2, Slain2, Slamf9, Slbp, Slc10a2, Slc12a2, Slc12a4, Slc16a1, Slc16a5, Slc1a4, Slc24a3, Slc25a12, Slc25a24, Slc25a25, Slc25a32, Slc25a37, Slc30a5, Slc30a7, Slc38a10, Slc39a1, Slc39a10, Slc39a14, Slc41a2, Slc44a3, Slc45a3, Slc49a4, Slc4a7, Slc5a3, Slc6a8, Slc7a1, Slc7a5, Slirp, Smarca4, Smchd1, Smim15, Smim3, Smn1, Smndc1, Smtn, Smug1, Smyd2, Snai2, Snd1, Snhg1, Snhg12, Snhg16, Snhg17, Snhg4, Snhg6, Snhg8, Snip1, Snord14e, Snrnp40, Snrpd3, Sntb2, Snx10, Snx12, Snx18, Snx24, Snx3, Snx6, Snx7, Sox9, Spcs1, Spcs3, Spg21, Spin1, Sprr1b, Spty2d1, Srfbp1, Srp68, Srp72, Srp9, Srpk1, Srrt, Srsf3, Srsf9, Ss18, Ssb, Ssna1 (PMID 31919559)
- Ssr1, Ssr4, Ssrp1, Sstr2, St3gal1, Stard3nl, Steap4, Stil, Stip1, Stk17b, Stk40, Strbp, Strn3, Stt3a, Stt3b, Stub1, Stx12, Stx18, Stx5a, Stx6, Stx7, Suco, Sugt1, Sult1e1, Supt4b, Surf4, Swt1, Tacc2, Tada3, Taf1a, Taf2, Taf4b, Taf5, Taf7, Tagln, Tagln2, Tanc2, Tank, Tars1, Tax1bp1, Tbc1d10b, Tbc1d12, Tbc1d15, Tbcb, Tcf21, Tcim, Tcirg1, Tcl1b3, Tent5c, Terf1, Tfdp1, Tfg, Thoc1, Thumpd3, Timeless, Timm10, Timm10b, Timm50, Tiparp, Tipin, Tiprl, Tkfc, Tlk2, Tm9sf2, Tmbim1, Tmed7, Tmem109, Tmem11, Tmem115, Tmem120a, Tmem125, Tmem128, Tmem170, Tmem39a, Tmem62, Tmem65, Tmpo, Tmprss2, Tnc, Tnfaip6, Tnfrsf11b, Tnpo3, Tns1, Tob2, Togaram1, Tomm70a, Topbp1, Tpm4, Tpp2, Tra2a, Tram1, Trappc10, Trappc4, Trdc, Trib1, Trim13, Trim24, Trim27, Trim28, Trim41, Trip13, Trmt1, Trmt10a, Trmt6, Spdyaos, Trp53inp1, Trpv2, Trub2, Tsc22d3, Tsg101, Tspan4, Tspo, Tsr3, Tssc4, Tstd2, Ttc1, Ttc17, Ttc27, Ttf2, Tubgcp2, Twf2, Txlna, Txn1, Txndc12, Txndc5, Txnl1, Txnrd1, Uap1, Uap1l1, Ubald1, Ubap1, Ubap2, Ubc, Ube2f, Ube2g2, Ube2j1, Ube2q2, Ube2t, Ubfd1, Ubiad1, Ubl4a, Ubqln1, Ubqln4, Ubtd2, Ubxn2a, Ubxn4, Uchl5, Ufd1, Ufl1, Ugt2b37 (PMID 31919559)
- Uhrf1, Unc13b, Upf1, Uso1, Usp1, Usp14, Usp16, Usp33, Usp36, Usp39, Usp47, Usp53, Usp6nl, Utp11, Utp20, Utp23, Uxs1, Vapa, Vars1, Vcf1, Vcl, Vcpkmt, Vegfc, Vmp1, Vps36, Vps37c, Vps4b, Wasf1, Washc4, Washc5, Wdhd1, Wdr12, Wdr36, Wdr46, Wdr55, Wdr70, Wdr75, Wfdc2, Wipi2, Wwtr1, Xrn2, Yap1, Yars2, Ydjc, Yipf2, Yipf6, Ykt6, Yod1, Ypel5, Ythdc1, Ythdf1, Ythdf2, Ywhab, Ywhae, Ywhag, Ywhaz, Yy1, Yy2, Zbtb10, Zbtb11, Zbtb16, Zbtb21, Zbtb40, Zcchc10, Zcchc7, Zdhhc13, Zdhhc16, Zfand5, Zfp106, Zfp119a, Zbtb35, Zfp180, Zfp36, Zfp367, Zfp410, Zfp52, Zfp568, Zfp593, Zfp612, Zfp622, Zfp655, Zfp697, Zfp7, Zfp800, Zfp869, Zfp945, Zfp954, Zfp958, Zfp959, Zfr, Zfyve16, Zmym1, Znhit3, Znhit6, Zranb2, Zxdb (PMID 31919559)
- Abcd2, Abce1, Abi2, Abracl, Ackr3, Adam8, Adamts1, Adgre5, Adgrf1, Adh7, Agfg1, Ago2, Aif1, Aimp1, Aimp2, Ajuba, Akr1b8, Akr1c18, Alas1, Alcam, Aldh1l2, Alkbh2, Alox5ap, Ampd3, Angptl8, Anxa2, Anxa3, Anxa5, Apcs, Apex1, Apoa4, Apobec1, Apoc2, App, Aqp1, Areg, Arf4, Arf6, Arfgap1, Arfgap3, Arhgdib, Arid4a, Arl14ep, Arl6, Arl6ip5, Armcx2, Armcx4, Arpc1b, Arpc4, Arrb2, Atad2, Atf3, Atf5, Atf6b, Atp13a3, Atp1b3, Atp6ap2, Atp6v0b, Atp6v0d2, Atp6v1c1, Atp7a, Avpi1, Axl, B3galnt1, B3galnt2, Bag3, Bank1, Bcl7c, Bco1, Bgn, Blnk, Bms1, Bpnt2, Btaf1, Btbd10, Btg2, Bzw1, C1qa, C1qb, C1qc, C3ar1, Caap1, Cacybp, Calhm6, Calml4, Calu, Camk1, Capg, Capn2, Ca2, Casp1, Cast, Cbfb, Cbr1, Cbr3, Ccdc120, Ccdc149, Ccdc34, Ccdc59, Ccdc86, Ccn4, Cct2, Cct4, Cct5, Cd163, Cd180, Cd24a, Cd2ap, Cd300lb, Cd36, Cd48, Cd52, Cd53, Cd5l, Cd68, Cd84, Cdc42ep5, Cdc42se2, Cdca4, Cdca7, Cdkn2c, Cdr2, Cdt1, Cebpd, Cemip2, Cenpm, Cenpq, Cenpw, Cep170, Cep170b, Cep83, Cerk, Ces2e, Ces2g, Cfp, Chac1, Chchd4, Chic2, Chid1, Chmp2b, Chordc1, Chsy1, Cidec, Cklf, Cldn14, Clec1b, Clec4a3, Clec4d, Clec4f, Clec4n (PMID 27339419)
- Clec7a, Cln8, Clptm1l, Cltc, Cnpy4, Cog3, Col14a1, Col4a1, Col4a2, Colec10, Colec11, Comtd1, Coro1a, Coro1c, Cpeb1, Cpeb2, Cpne8, Crlf3, Crtap, Csf1r, Csf2rb, Csgalnact2, Csrp1, Cstb, Ctbp2, Ctla2b, Ctsb, Ctsd, Ctss, Cxadr, Cxcl13, Cyb561, Cyb5r1, Cyba, Cybb, Cyp3a13, Cyp4f16, Dbp, Dcaf10, Ddx18, Ddx21, Ddx27, Ddx28, Ddx39a, Ddx39b, Ddx52, Derl1, Dhx15, Dis3, Dkc1, Dlgap4, Dnajb11, Dnajb9, Dnajc10, Dnajc12, Dnajc2, Dnajc21, Dnajc5, Dnajc9, Dnmt1, Dnttip1, Dock10, Dock11, Dph5, Dram1, Dtymk, Dusp1, Dusp14, Dusp6, Ebna1bp2, Edem3, Eed, Eef1b2, Eepd1, Efhd2, Egr2, Ehd4, Eid1, Eif1a, Eif2b4, Eif3d, Eif3g, Eif4a1, Eif4ebp1, Eif5, Eif6, Elovl7, Emp3, Enoph1, Epb41l3, Eps15, Ero1a, Esco1, Esco2, Esf1, Etf1, Ets2, Eva1b, Evi2a, Ezr, F13a1, Fabp7, Fads3, Fam111a, Siral2, Fam171b, Fam81a, Fam98a, Fcer1g, Fcgr3, Fcgr4, Fcna, Fermt3, Fgl1, Fgl2, Fhit, Filip1l, Fkbp14, Fkbp1a, Fli1, Fnbp1l, Fndc3b, Folr2, Foxn2, Foxq1, Frk, Frmd4a, Frrs1, Fst, Fstl1, Ftsj3, Fubp1, Fubp3, Fxr1, Fyb1, Gadd45g, Gar1, Gars1, Gas2l3, Gatm, Gbp2, Gbp3, Gde1, Gdf10, Gfpt1, Ggh, Gimap9, Gins2, Gja1, Gltp (PMID 27339419)
- Gmnn, Gnai2, Gnb1, Gng10, Gngt2, Gnl2, Gnl3, Gnl3l, Golm1, Golt1b, Gpat3, Gpatch4, Gpnmb, Gpr65, Gpt2, Gpx7, Grn, Grwd1, Gsn, Gss, Gstm2, Gstm3, Gtf2b, Gtf2f1, Gtf2f2, Gtf2h1, Gtpbp4, Gusb, Gyg1, H1f2, H2-Aa, H2-Ab1, H2az1, Hacd1, Hacd4, Hars1, Hat1, Haus8, Hck, Heca, Hells, Hes1, Hexa, Hexb, Hilpda, Hmga2, Hmgn1, Hnrnpab, Hnrnpdl, Hnrnph1, Hpf1, Hsbp1l1, Hsp90ab1, Hsp90b1, Hspa13, Hspa4l, Htatip2, Iars1, Icam2, Id1, Id2, Id3, Ier3, Ier3ip1, Ifi203, Ifi27l2a, Ifi27l2b, Ifit2, Ifngr1, Ifrd1, Igfbp1, Igfbp3, Igfbp7, Igsf11, Igsf5, Igsf6, Ikbip, Il10rb, Il18bp, Ints2, Ipo4, Ipo5, Iqgap1, Irf8, Itgb1bp1, Itih5, Itm2c, Itpripl2, Jpt1, Jpt2, Kctd12, Kctd9, Kdelr2, Kif20a, Kif22, Klf10, Klf6, Klhdc2, Kpnb1, Krt18, Krt8, Ktn1, Laptm5, Lars1, Lcn2, Lcorl, Lgals1, Lgmn, Lhx2, Lig1, Lmna, Lmo2, Lpl, Lpxn, Lrat, Lrg1, Lrp12, Lrrc59, Lrrc8a, Lrrfip2, Ltv1, Luc7l3, Lum, Ly6d, Ly6e, Ly86, Ly96, Lyar, Lysmd3, Lyve1, Mad2l1, Maff, Mageh1, Magoh, Mak16, Maoa, Map3k6, Map7d1, Marco, Marveld2, Matn2, Mbnl2, Mbtps2, Mcl1, Mcm2, Mcm3, Mcm4, Mcm5, Mcm6, Med21 (PMID 27339419)
- Melk, Mertk, Metrnl, Mex3c, Mfge8, Mki67, Morc3, Mpeg1, Mrc1, Ms4a4d, Ms4a6c, Ms4a6d, Msn, Mt1, Mt2, Mthfd2, Mtmr11, Mtrr, Mvp, Mxra8, Mybbp1a, Myh9, Myl9, Myo1f, Naa16, Nabp1, Naf1, Nap1l1, Nars1, Nat8f4, Nbeal1, Ncapd2, Ncbp1, Nucleolin, Ndfip2, Ndrg1, Nek2, Nek6, Nemf, Nenf, Rmp64, Nfil3, Ngdn, Nhp2, Niban1, Nid1, Nifk, Nip7, Nipa1, Nipal1, Nme1, Nme6, Nnat, Nol10, Nol8, Nolc1, Nop2, Nop58, Npm3, Nr2c2ap, Nrg4, Nrros, Nt5dc2, Nufip2, Nup160, Nup58, Nupr1, Nus1, Nusap1, Odc1, Ofd1, Olfml3, Orm2, Ost4, Ostc, Otud1, Oxct1, P2ry14, P2ry6, P3h1, P4ha2, Pa2g4, Pabpc1, Pacsin2, Parp3, Pbdc1, Pbk, Pcolce2, Pde12, Pdk4, Pdlim1, Pdlim7, Pdss1, Pf4, Pfdn4, Pgam5, Pgd, Pgm3, Phactr2, Phc2, Phf23, Phldb2, Pi4k2b, Picalm, Piga, Pigf, Pkdcc, Pkhd1, Pkib, Pkm, Pkp2, Pla2g12a, Pla2g7, Plac8, Plek, Plekha8, Plgrkt, Plin3, Plk1, Plpp2, Plpp5, Plscr1, Plvap, Pmaip1, Pmm1, Pmp22, Pno1, Poln, Polr1c, Polr1d, Polr1e, Polr2h, Por, Postn, Ppan, Plpp1, Ppic, Ppl, Ppp2cb, Ppp2r2a, Ppp2r5c, Ppp4r1, Pprc1, Prc1, Prelid2, Prg4, Prim1, Prkaa1, Prkcb, Prmt1 (PMID 27339419)
- Procr, Prom1, Prpf19, Prps1, Prtn3, Prune1, Psap, Psat1, Psmd14, Psmd8, Pspc1, Psph, Ptgr1, Ptgs1, Ptpn12, Ptpn9, Ptprc, Ptpre, Ptrh1, Pus7, Pvr, Pwwp3b, Pxdn, Pygb, Ifi209, Qars1, Rab11fip5, Rab30, Rab6a, Rab8b, Rabggtb, Rabif, Racgap1, Rad17, Rad51, Ralb, Ran, Ranbp1, Rap1b, Rarb, Rars1, Rasa2, Rasa3, Rasgef1b, Rbbp8, Rbm12b1, Rbms1, Rbp1, Rcan1, Rcn1, Rcc2, Reep5, Reps1, Retreg1, Rexo4, Rfc4, Rgs1, Rgs10, Rgs19, Rgs2, Rhbdf1, Rhoc, Rhpn2, Ric8a, Rin1, Rnd3, Rnf145, Rnh1, Rnpc3, Robo1, Rpf2, Rpl14, Rplp2, Rpn1, Rps3, Rps5, Rras2, Rrbp1, Rrm2, Rrn3, Rrp12, Rrp15, Rrp8, Rrs1, Rsl1d1, Rtkn, Rwdd4a, S100a10, S100a4, S100a8, S100a9, Saa3, Samtor, Sap30, Sars1, Scamp1, Sdcbp, Sec22b, Sec23b, Sec61a1, Selenom, Selenos, Septin4, Serinc5, Serp1, Serpina3g, Serpina3k, Serpina3n, Serpina7, Serpinb6a, Sertad1, Sfpq, Sgk1, Sh3bgrl3, Shcbp1, Shtn1, Slc11a1, Slc15a3, Slc16a6, Slc20a1, Slc25a30, Slc25a33, Slc25a4, Slc2a1, Slc30a4, Slc35c1, Slc35f5, Slc39a6, Slc39a7, Slc3a2, Slc43a3, Slc48a1, Slc66a3, Slc7a11, Slc7a8, Slfn4, Slpi, Smarca5, Smc2, Smc4, Smg7, Smim14, Smoc2, Smox, Snhg5, Snora44, Snord22, Snrnp25, Snrpa1, Snrpd1, Snx16 (PMID 27339419)
- Snx5, Sowahb, Sowahc, Sparc, Spcs2, Spdl1, Specc1, Spin4, Spink1, Sprr1a, Sptan1, Sptlc2, Sqstm1, Srgn, Srm, Srp19, Srpra, Srprb, Srsf1, Srsf7, Srxn1, Ssr2, Ssr3, St3gal5, St7, Stab1, Steap1, Stk24, Stx3, Supt5, Surf6, Syce2, Syncrip, Syvn1, Tacc3, Taf1d, Tasor2, Tasp1, Tatdn2, Tbpl1, Tbrg1, Tceal8, Tceal9, Tcerg1, Tcf19, Tcp1, Tent5a, Tes, Tex10, Tex30, Tfec, Tgfbi, Tgif1, Tgm1, Tgm2, Tgoln1, Thbd, Themis2, Thumpd1, Timd4, Tjp2, Tlr1, Tlr13, Tm4sf4, Tm6sf1, Tmed2, Tmed3, Tmed4, Tmed5, Tmed9, Tmem106a, Tmem165, Tmem176a, Tmem176b, Tmem184c, Tmem185b, Vma12, Tmem237, Tmem248, Tmem263, Tmem41a, Tmem43, Tmem68, Tmem71, Tmem86a, Tmem87b, Tmtc3, Tnfaip1, Tnfaip8, Tnfsf12, Top2a, Tor1b, Tpd52, Tpm1, Tpr, Tpx2, Trabd, Trem2, Treml4, Trib3, Trim30a, Trim39, Trim47, Trim59, Trip6, Trmt10c, Trmt61a, Tsc22d2, Tsku, Tspan3, Tsr1, Tstd1, Ttc39a, Tubb5, Tubb6, Tuft1, Tusc3, Tyrobp, Uba2, Uba5, Ube2c, Ube2m, Ugcg, Ugdh, Ung, Utp18, Utp4, Vasp, Vat1, Vbp1, Vsig4, Wdr1, Wdr3, Wdr43, Wdr74, Wdr77, Wfdc17, Wfdc3, Wfs1, Wipf1, Wsb1, Wsb2, Xpo1, Xpot, Ybx3, Yipf5, Yrdc, Zc3h15, Zc3h7a, Zcchc9 (PMID 27339419)
- Zdhhc18, Zdhhc20, Zeb2, Zfand2a, Zfas1, Zfp207, Zfp280c, Noazfp, Zfp36l1, Zfp51, Zfp53, Zfp54, Zfp9, Zfp948, Zmat3, Zmynd19, Znrf2, Zpr1, Zwilch, Zwint, Zzz3 (PMID 27339419)
- Abat, Abtb2, Acot11, Acsl5, Actn1, Adam12, Adam19, Adam23, Adamts12, Adamts5, Adar, Adarb1, Adcy7, Adm, Adora2b, Aebp1, Ahsg, Ak2, Akap6, Alb, Aldh1a1, Aldh2, Ambp, Ammecr1, Amotl2, Angel2, Angptl4, Ankrd13b, Ankzf1, Anln, Antxr1, Ap1s2, Ap2a2, Apcdd1, Aprt, Arhgap1, Arhgap11a, Arhgap18, Arih1, Arl5a, Arnt2, Asah2, Asf1b, Asns, Aspm, Atic, Atp1b1, Aurka, Aurkb, B4galt6, Bag2, Baiap2l1, Banf1, Basp1, Bcat1, Bdh1, Bhlhb9, Bhlhe22, Bicd2, Birc5, Bmp10, Bnip3, Boc, Bphl, Brca1, Btc, Bub1, Bub1b, C1s1, C3, C4b, C6, Cacnb2, Cacnb3, Cav1, Ccdc28a, Cck, Ccl6, Ccl7, Ccl9, Ccnb1, Ccnb2, Ccne1, Ccne2, Ccng2, Cd109, Cd200, Cd44, Cd59a, Cd9, Cdc20, Cdc42ep3, Cdc6, Cdca2, Cdca3, Cdca5, Cdca8, Cdk1, Cdk6, Cdkn3, Cdo1, Cenpa, Cenpe, Cenpf, Cflar, Cgnl1, Cgref1, Ch25h, Chaf1b, Chfr, Chrnb1, Chst11, Cib2, Ckap2, Ckap4, Ckb, Cks1b, Clca1, Clec11a, Clic5, Clspn, Clu, Cmtm3, Cnn1, Col11a1, Col15a1, Col4a5, Col5a1, Col5a2, Col6a3, Col8a1, Copz2, Cotl1, Cox6b2, Cpe, Creb3l1, Crim1, Crip1, Crispld2, Crlf1, Csrp2, Cst6, Cthrc1, Ctla2a, Ctps1, Ctsf, Cux1, Cxcl14, Cxcl16, Cxcl5 (PMID 17484886)
- Cyp1b1, Cyp39a1, Cyp7b1, D17H6S56E-5, Dab2ip, Dcbld2, Dck, Dclk1, Ddah1, Defa-rs2, Depdc1a, Dhrs3, Diaph3, Dkk3, Dmpk, Dpep1, Dpt, Dpysl3, Dtl, Dysf, E2f1, E2f7, Ect2, Edn1, Eef1e1, Efnb2, Egfr, Elmo2, Enah, Enc1, Eno3, Enpp1, Epdr1, Ephx2, Epm2aip1, Ercc6l, Exo1, Ezh2, F2r, Fabp3, Fabp4, Fah, Fblim1, Fbln2, Fbln5, Fbxl7, Fbxo5, Fcgrt, Fgb, Fgd6, Fgf7, Fhl2, Ficd, Fignl1, Fkbp11, Fkbp1b, Fkbp4, Fkbp7, Flnb, Flnc, Fmod, Ildr2, Knstrn, Manf, Met, Mical3, Mis18bp1, Mpzl2, Naa10, Ncaph, Nceh1, Npr3, Nuf2, Prag1, Shroom2, Stbd1, Stradb, Tmem119, Uck2, Vegfd, Wwc2 (PMID 17484886)
- Abhd2, Aldh1b1, Ccdc80, Cd63, Cip2a, Ckap2l, Cyp2b9, Cyp2c55, Cyp7a1, Ednrb, Emp1, Fbn1, Gsta1, Gsta2, Hmmr, Hpgds, Ifi204, Ighv1-53, Ighv1-55, Ighv1-64, Igkv4-59, Igkv4-62, Igkv6-15, Itga8, Kif11, Kif2c, Knl1, Lilrb4a, Loxl2, Lyz1, Lyz2, Ms4a7, Mybl1, Myof, Nckap1l, Pak1, Panx1, Parpbp, Plxna2, Pycard, Reln, S100a11, Sirpa, Slc17a8, Snord123, Soat1, Sparcl1, Stmn1, Sytl5, Tlr8, Tmsb4x, Ttk (PMID 29987408)
- Acta2, Casp2, Ccnd1, Cdh1, Col3a1, Daxx, Ddit3, Egr1, Ercc1, G6pdx, Gadd45a, Hnf1a, Hsph1, Ins1, Itga3, Itgb2, Krt4, Lox, Mapk7, Mmp10, Mmp11, Mmp13, Mmp14, Mmp2, Mmp3, Mmp8, Mmp9, Pcna, Rac1, Rb1, Ski, Src, Tgfb2, Thbs1, Vim, Wee1 (PMID 15056808)
- Arhgap26, Bpifb1, Cox6c, Creld2, Derl3, Dnajb1, Ggnbp2, Gimap3, Gmeb1, Gmeb2, Gsx2, Hspa1a, Hspa1b, Itpa, Itsn2, Kif5b, Krtap4-16, Mrps15, Nsfl1c, Nucb2, Plekha1, Psmb4, Psmd12, Ptpn14, Rsad2, Sdf2l1, Sec11c, Slc35b1, Tmem214, Vps18, Zfp787, Zscan12 (PMID 25270620)
- Atf4, Atf6, Bcl2, Cxcr4, Dcn, Hspa5, Il13ra2, Inhbe, Itgb5, Itgb8, Ltbp1, Pdgfa, Plat, Smad7, Tgfb3, Tgfbr2, Thbs2, Timp3, Xbp1 (PMID 25827057)
- Hdac1, Hdac10, Hdac2, Hdac4, Hdac5, Hdac6, Hdac8, Hdac9 (PMID 27396813)
- Bex1, Ccl3, Ccr1, Ccr5, Cdkn2a, Cx3cr1, H19 (PMID 23288052)
- Ccnd2, Gli1, Gli2, Lama1, Ptch1, Shh, Smo (PMID 31816328)
- Abcc1, Abcc2, Abcc3, Abcc4, Hmox1, Nqo1 (PMID 15496496)
- Adora1, Adora2a, Adora3, Il13, Il13ra1, Il1b (PMID 18263696)
- Abcb11, Bcl2l1, Foxm1, Nr0b2, Socs3 (PMID 25747392)
- Gpx2, Gpx3, Gsr, Ncf1, Sod2 (PMID 31870920)
- Pdgfb, S1pr2, S1pr3, Sphk1, Sphk2 (PMID 17341687)
- Actg1, Chka, Plin2, Tubb2a (PMID 17084009)
- Adgre1, Ccr2, Itgam, Tbxa2r (PMID 22206755)
- Ankrd1, Ccn1, Il11, Iqgap3 (PMID 38992766)
- Bcl2a1c, Cd14, Mmp12, Tnfrsf12a (PMID 18038451)
- Fn1, Icam1, Mmp13, Vcam1 (PMID 16508911)
- Bax, Fas, Fasl (PMID 23279844)
- Cd8a, Il2ra, Itga2 (PMID 17299060)
- Col1a1, Serpinh1, Tgfb1 (PMID 11481614)
- Cox6a2, Cox7a1, Cox8b (PMID 22386810)
- Cyp1a1, Ido1, Ido2 (PMID 32289347)
- Ddc, Htr2a, Tph1 (PMID 35202708)
- Fos, Gclc, Jun (PMID 10915739)
- Has1, Has2, Has3 (PMID 27042213)
- Il6, Myc, Tnf (PMID 12730884)
- Osm, Timp1, Timp2 (PMID 14999682)
- Afp, Gpc3 (PMID 17668883)
- Ccl2, Cxcl10 (PMID 12500195)
- Ccl4, Plau (PMID 24639359)
- Ccna2, Cdkn1a (PMID 12759355)
- Cd86, Cnr1 (PMID 29033935)
- Crebbp, Smad3 (PMID 18395914)
- Ctnnb1, Wnt4 (PMID 33640489)
- Cxcl2, Ltb (PMID 17125873)
- Cyp1a2, Vegfa (PMID 24646716)
- Cyp2b10, Cyp3a11 (PMID 16273607)
- Dvl2, Gsk3b (PMID 35411647)
- Epcam, Krt19 (PMID 32996673)
- Fth1, Hspd1 (PMID 19911120)
- Hspa9, P4ha1 (PMID 30538632)
- Ifng, Il1a (PMID 18395288)
- Keap1, Mir128-1 (PMID 39800144)
- Ltc4s, Osmr (PMID 25432964)
- Mcm7, Rbl1 (PMID 19887370)
- Nos2, Ptgs2 (PMID 16874658)
- Tlr2, Tlr4 (PMID 21291945)
- Anxa6 (PMID 35483553)
- Bcl2l11 (PMID 17482686)
- Ccn2 (PMID 14724832)
- Col1a2 (PMID 14512876)
- Cps1 (PMID 17109383)
- Cxcl1 (PMID 16118408)
- Cxcl3 (PMID 19913046)
- Cyp2e1 (PMID 29964319)
- Cyp4a14 (PMID 36368619)
- Dhcr7 (PMID 24381012)
- Esrrg (PMID 34191077)
- Fgf21 (PMID 16929488)
- Gadd45b (PMID 15797874)
- Gclm (PMID 32063085)
- Ggt1 (PMID 27746196)
- Gpr137b-ps (PMID 33069761)
- Hgf (PMID 20227401)
- Hmgb1 (PMID 27601294)
- Hrc (PMID 33309619)
- Il4 (PMID 27865854)
- Klf11 (PMID 25912033)
- Lgals3 (PMID 16549783)
- Ly6c1 (PMID 30301768)
- Ly6g (PMID 32033504)
- Malat1 (PMID 26435214)
- Mapk1 (PMID 37894611)
- Mcam (PMID 17273784)
- Mgat5 (PMID 23798564)
- Mical2 (PMID 32659284)
- Mir206 (PMID 28285099)
- Nfe2l2 (PMID 21725986)
- Ngf (PMID 14578185)
- Nlrc5 (PMID 26806094)
- Nlrp3 (PMID 39500482)
- Pdgfrb (PMID 17962354)
- Ptpn1 (PMID 26739621)
- S100a6 (PMID 18622026)
- Serpine1 (PMID 25566828)
- Slc6a6 (PMID 36310519)
- Smad2 (PMID 26297989)
- Spp1 (PMID 16221502)
- Sult2b1 (PMID 27052460)
- Tgfbr1 (PMID 27477297)
- Tgfbr3 (PMID 26443840)
- Tnfsf10 (PMID 17038628)
- Tug1 (PMID 37582412)

Carbon Tetrachloride results in decreased expression of mRNA:
- A1cf, Abca8b, Abcb6, Abcd1, Abcg2, Abcg8, Abhd17a, Abhd6, Ablim1, Acad10, Acad11, Acad8, Acad9, Acadsb, Acat1, Acbd4, Aco1, Acot1, Acot12, Acp5, Acy1, Acy3, Acyp1, Adap2, Adck5, Adcy9, Adgre4, Adgrv1, Adh1, Adh5, Adipor2, Adtrp, Afm, Agfg2, Agl, Agmat, Agmo, Ago1, Agpat2, Aifm1, Aifm3, Ak3, Akr1c12, Akr1c13, Akr1c19, Akr1c6, Akr1e1, Albfm1, Aldh1a1, Aldh4a1, Aldh5a1, Aldh7a1, Aldoc, Alkbh7, Amy1, Anapc13, Ankrd46, Apip, Apom, Aqp11, Aqp4, Arf5, Arhgap35, Arhgap42, Arl3, Arl6ip1, Arsb, Asgr2, Asic5, Atg4c, Atm, Atraid, Atxn1, Atxn2, B3galt1, B4gat1, Bach2, Bcar3, Bckdhb, Bdh1, Bhlhb9, Bivm, Bloc1s1, Bloc1s5, Brap, Bscl2, C1ra, C1s1, C8g, Ca14, Casp6, Casp7, Cbr4, Cbs, Ccdc162, Ccdc17, Ccdc32, Cd1d1, Cd59a, Cd74, Cd79b, Cd81, Cd99l2, Cdc42bpg, Cdo1, Cebpzos, Cers2, Ces1c, Ces2a, Cetn2, Cfap20, Cgn, Chchd1, Chchd2, Chdh, Chn2, Cib3, Cib4, Cideb, Cimap1b, Cisd3, Clcc1, Cldn1, Cldn12, Cldn3, Clec4f, Clmn, Clybl, Cmtm6, Cmtm8, Cnn3, Cnot8, Cog4, Col5a3, Commd3, Comt, Copg2, Coq10a, Coq10b, Coq5, Coq9, Cox7a1, Cplx3, Cpn1, Cpne3, Cpped1, Cpq, Cpsf4l, Cpt2, Cradd (PMID 31919559)
- Crebrf, Crot, Cry2, Cryl1, Cryz, Cryzl2, Csrp2, Ctdsp1, Ctsf, Ctsh, Cutal, Cutc, Cxcl9, Cxxc5, Cyb5b, Cyb5d2, Cyp17a1, Cyp2c29, Cyp2d10, Cyp2d13, Cyp2d9, Cyp3a11, Cyp3a25, Cyp3a44, Cyp51, D2hgdh, Daglb, Dbp, Dbt, Dcaf6, Dcun1d4, Ddb2, Ddt, Dedd2, Defb1, Defb45, Degs1, Depp1, Dera, Dgcr6, Dglucy, Dhrs1, Diaph2, Dipk1a, Dixdc1, Dlat, Dleu2, Dlg3, Dmd, Dna2, Dnajc19-ps, Dock8, Dpp7, Dpy19l4, Dram2, Dsc2, Dynll2, Dyrk2, Ebp, Echdc2, Echs1, Eci1, Egln3, Ehhadh, Ei24, Elovl2, Elovl5, Enpep, Enpp1, Enpp2, Entpd8, Eppk1, Erc2, Erg28, Erlin1, Esm1, Esrp2, Etfa, Etfbkmt, Etfrf1, Eva1a, Evi5, Exph5, F10, F5, F9, Faah, Fabp2, Fads2, Fads6, Fahd2a, Fam117a, Fam120aos, Fam13a, Fam149a, Fam181a, Fam20a, Fam20c, Mims2, Fam25a, Fam8a1, Farp2, Fbxo3, Fbxo31, Fbxo8, Fdft1, Fdx1, Fdxr, Fech, Fermt2, Fhip2a, Fkbp3, Flcn, Fmc1, Fn3k, Foxa3, Foxn3, Frg2f1, Fuom, Fuz, Fxyd1, Fzd8, Galk2, Galt, Ganc, Gatb, Gatd3a, Gatm, Gba2, Gbp2b, Gcat, Gcgr, Gckr, Gemin2, Ggcx, Ggnbp2os, Ggt6, Gimap8, Gjb1, Glb1, Gldc, Glt28d2, Glyat, Gmnn, Gne, Gng11, Gngt1, Gpam, Gpd1l, Gpld1 (PMID 31919559)
- Gpr146, Gprin3, Gpt, Grb14, Grhpr, Grpel2, Grtp1, Gsap, Gsta2, Gsta4, Gstt2, Gtf2e1, Gtf3c3, Gzf1, H2-Aa, H2-Ab1, H2az2, H2bc4, H2-Eb1, H2-Q10, Hagh, Hao1, Haus7, Hc, Hcfc1r1, Hdhd3, Hectd2os, Hint2, Hint3, Hlf, Hmgcs1, Hmgn5, Hnf4aos, Hnrnpl, Hoga1, Homer2, Hook2, Hopx, Hpn, Hsd17b10, Hsd17b11, Hsd17b4, Hsd17b8, Hsf2, Iah1, Idh1, Idh2, Ifi47, Ifit1, Ift25, Igf1, Igf2r, Igfbp3, Ighm, Igip, Igkc, Igtp, Iigp1, Il15ra, Il1a, Impa1, Inhbc, Inhbe, Ireb2, Irf2, Irgm2, Irs1, Isoc1, Itfg1, Jkamp, Kank2, Kansl1l, Kcnk5, Kdm1b, Khdrbs3, Khk, Klb, Klf1, Klhl13, Klhl2, Klhl24, Klk1b4, Kng1, Kxd1, Kyat1, Kyat3, L2hgdh, Lad1, Lamp2, Lamtor2, Lap3, Lclat1, Lcmt1, Ldah, Ldlr, Lgr4, Lgr5, Lima1, Lipa, Lipg, Lmo7, Lonp2, Lpar6, Lpcat3, Lrp1, Lrp4, Lrrc3, Lrsam1, Lsm10, Lsm6, Lss, Lta4h, Ly6g2, Lypla1, Lyplal1, Lzts3, Mal2, Manba, Map2k6, Map3k4, Marchf8, Marcksl1, Marf1, Marveld2, Masp2, Mat1a, Mbd5, Mbl1, Mbl2, Mblac2, Mccc1, Mccc2, Mcm10, Mcrip2, Mdh1, Meiob, Mettl23, Mettl5, Mettl8, Mfhas1, Mfn2, Mfsd1, Slc33a2, Mgmt, Micu2, Mid1ip1, Mir22hg, Mlycd, Mmachc, Mmd (PMID 31919559)
- Mmd2, Mme, Mn1, Mob3b, Morn2, Mospd2, Mpc2, Mpdz, Mpst, Mpv17, Mrnip, Mrpl12, Mrpl14, Mrpl18, Mrpl34, Mrpl49, Mrps35, Msl1, Msmo1, Msra, Msrb2, Mtarc2, Mtfp1, Mtif2, Mtmr7, Mtus1, Mtx3, Myorg, Naa38, Naa60, Nab2, Nadk2, Nagk, Narf, Nat1, Nat2, Nat8f2, Ndfip1, Ndst1, Ndufab1, Ndufaf1, Ndufaf3, Ndufb10, Ndufs1, Ndufs7, Ndufv3, Nectin3, Nfib, Ngef, Nherf1, Nicn1, Nlk, Nln, Nlrx1, Nme3, Nmnat3, Nnt, Nr1d1, Nr1d2, Nr1i2, Nr2f2, Nr2f6, Nr3c2, Nr5a2, Nrp1, Nsdhl, Ntan1, Nubpl, Nudt1, Nudt12, Nudt16l1, Nudt2, Oard1, Olfm3, Oma1, Onecut2, Ormdl1, Osbpl1a, Osgepl1, Otop2, Oxr1, Pabpn1, Pafah2, Paqr7, Parva, Pcbd1, Pcbd2, Pcca, Pccb, Pcmtd1, Pcsk4, Pcyox1, Pde9a, Pdp2, Pdpr, Pdss2, Pdzk1, Per2, Per3, Pex11a, Pex11g, Pex16, Pex7, Pgap1, Pgap2, Pglyrp2, Pgm1, Pgpep1, Phka2, Phkb, Phyh, Pid1, Pierce2, Pigbos1, Pigp, Pigyl, Pim3, Pisd-ps1, Pitrm1, Pja1, Pklr, Pkn1, Pkp4, Plekha6, Plk2, Pls3, Plxna2, Polg2, Polr1has, Pon1, Pou5f1, Ppm1b, Ppm1m, Ppp1r3c, Ppp4r2, Prkaa2, Prkaca, Prkd3, Prkra, Prlr, Proc, Prodh, Prodh2, Prom1, Pros1, Prox1os, Proz, Prss8, Prxl2b, Psd3 (PMID 31919559)
- Psmb10, Psmb9, Psmg1, Pstk, Ptgr2, Ptgr3, Pth1r, Ptms, Ptpn3, Ptpn6, Ptprf, Pyurf, Qprt, Rab17, Rab29, Rab32, Rab43, Rasgrp2, Rbbp9, Rbm47, Rbpms2, Rdh11, Rdh16f2, Rdh7, Rdh9, Rdm1, Rdx, Reep6, Retreg3, Rfx4, Rfx7, Rida, Rilp, Rin2, Rmdn2, Rnase4, Rnaseh2c, Rnf103, Rnf145, Rnf169, Rnf186, Rnf43, Rnpep, Rpp40, Rrn3, Rsrc1, Rsu1, Rtn4rl1, Rtp3, S100a13, S1pr1, Sacm1l, Sash1, Scap, Sclt1, Scrn3, Sdc1, Sdc2, Sdha, Sdhaf4, Sdhb, Sdhd, Sec14l4, Sec16b, Selenow, Sema4a, Serhl, Serpind1, Sesn1, Sfxn2, Sfxn5, Sgk2, Sh2d4a, Sh3bgrl, Sh3bp5, Sh3yl1, Shfl, Shld1, Shmt2, Shpk, Siae, Sipa1l3, Sirt5, Sirt7, Slc13a3, Slc16a7, Slc17a5, Slc18b1, Slc22a1, Slc67a1, Slc22a29, Slc23a1, Slc25a11, Slc25a13, Slc25a17, Slc25a40, Slc25a42, Slc25a45, Slc27a2, Slc2a5, Slc2a9, Slc31a1, Slc35d2, Slc35e2, Slc36a1, Slc39a4, Slc39a8, Slc44a1, Slc51b, Slc6a12, Slc6a13, Slc6a6, Slc7a2, Slc8b1, Smagp, Smarca2, Smarce1, Smim22, Tzmp1, Smim8, Snap47, Snhg11, Sord, Spast, Spata2l, Sptbn2, Sptssa, Sqle, Sqor, Srbd1, Srr, St3gal3, Stab2, Stag2, Stard5, Stard7, Stradb, Suclg2, Sult5a1, Svip, Swi5, Syt1, Tafa2, Tasor, Tbc1d2b, Tbc1d32, Tbcel, Tbx3, Tcaim, Tcf24 (PMID 31919559)
- Tcn2, Tcp11l2, Tdp2, Tesk2, Tex12, Them7, Thnsl2, Tiam2, Timmdc1, Tlcd1, Tm2d2, Tm4sf1, Tm6sf2, Tmco1, Tmem123, Tmem131l, Tmem135, Tmem140, Tmem147, Tmem14c, Tmem150a, Tmem164, Tmem170b, Tmem18, Tmem184a, Tmem205, Tmem219, Tmem250, Tmem256, Tmem35b, Tmem60, Tmem98, Tmtc2, Tnfaip2, Tnfaip8l1, Tob1, Tpd52l1, Tpi1, Tpk1, Tpmt, Tppp, Trappc1, Trbc2, Trim12c, Trim34a, Trip4, Trmt2b, Tspan12, Tst, Tstd1, Tstd3, Ttc23, Ttc38, Ttc8, Tut4, Txndc15, Tyw5, Ube2l6, Ube2u, Ugt2b34, Ugt2b36, Umad1, Uqcc3, Uqcc5, Urah, Urod, Usf3, Usp4, Vamp8, Vkorc1, Vnn3, Vti1b, Vwa8, Vwce, Wbp1, Wdr6, Wwox, Wwp1, Xrcc5, Xylb, Zbtb22, Zcchc24, Zdhhc9, Zfp110, Zfp385b, Zfp467, Zfp707, Zfp760, Zfp799, Zfp809, Zfp871, Zfp946, Zfyve21, Zfyve26, Zmym5, Zranb1 (PMID 31919559)
